# ORC1
Organism: Homo sapiens
Identifier: Q13415
Protein name: Origin recognition complex subunit 1

Regulation collected from pathway and interaction resources:
1. CDK2 (Cyclin-dependent kinase 2) acts on ORC1 [ACSN, HPRD, HPRD-phos, NetworKIN, PhosphoPoint, PhosphoSite, SPIKE, iPTMnet, phosphoELM; PMID 15279786, 17102137, 17116885, 17296725, 17303408, 17582221, 17660363, 18590585, 19793801, 7575488, 11931757, 19413330, 20068231, 17570479, 17145710]
2. CDC7 (Cell division cycle 7-related protein kinase) acts on ORC1 [ACSN, HPRD, PhosphoPoint; PMID 15279786, 17018296, 17102137, 17116885, 17296725, 17303408, 17582221, 17660363, 18590585, 19793801, 7575488, 12614612]
3. CCNA1 (Cyclin-A1) acts on ORC1 [ACSN, SPIKE; PMID 15279786, 17102137, 17116885, 17296725, 17303408, 17582221, 17660363, 18590585, 19793801, 7575488, 17145710]
4. CDK1 (Cyclin-dependent kinase 1) activates ORC1 [ACSN, HPRD, PhosphoSite, SIGNOR, iPTMnet, phosphoELM; PMID 15279786, 17102137, 17116885, 17296725, 17303408, 17582221, 17660363, 18590585, 19793801, 7575488, 11931757]
5. Signalling regulators without a cited paper, each activates ORC1: ACVR1, E2F1, E2F2, E2F3, TFDP1 [Wang]; CDK4, MAPK6 [PhosphoNetworks, Wang]
6. FOXP3 (Forkhead box protein P3) regulates transcription of ORC1 [HTRIdb; PMID 20554955]
7. Transcription factors without a cited paper, each regulates transcription of ORC1: E2F4 [PAZAR, RegNetwork, TRED, DoRothEA confidence A]
8. TERRA acts on ORC1 [lncrnadb; PMID 19716786]
9. Phosphorylation at Ser258 by CDK2 [HPRD, KEA, PhosphoSite, phosphoELM; PMID 11931757, 20068231]; CDK1 [HPRD, KEA, PhosphoSite, SIGNOR, phosphoELM; PMID 11931757]
10. Phosphorylation at Ser273 by CDK2 [HPRD, KEA, PhosphoSite, phosphoELM; PMID 11931757, 19413330, 20068231, 17570479]; CDK1 [HPRD, KEA, PhosphoSite, SIGNOR, phosphoELM; PMID 11931757]
11. Phosphorylation at Thr375 by CDK2 [HPRD, KEA, PhosphoSite, phosphoELM; PMID 11931757, 17570479]; CDK1 [HPRD, KEA, PhosphoSite, SIGNOR, phosphoELM; PMID 11931757]
12. Binding partners, no direction known: ABL1 [DOMINO, SPIKE; PMID 17474147]; CCNA2 [HINT, SPIKE; PMID 11931757, 26496610, 31309634, 33961781, 17145710]; CDC5L [HPRD, Lit-BM-17, SPIKE; PMID 15232106, 16189514]; CDC6 [HINT, HPRD, Lit-BM-17, SPIKE, Wang; PMID 12912926, 9566895, 15232106, 17145710]; CDT1 [HPRD, Lit-BM-17, SPIKE; PMID 15232106]; FYN [DOMINO, SPIKE; PMID 17474147]; KAT7 [HPRD, SPIKE; PMID 10438470, 16189514]; MCM2 [HPRD, SPIKE, Wang; PMID 12614612, 16189514]; MCM5 [HPRD, Lit-BM-17, SPIKE, Wang; PMID 15232106, 16189514]; MCM7 [HPRD, SPIKE, Wang; PMID 12614612, 16189514]; ORC2 [HINT, HPRD, IntAct, Lit-BM-17, SPIKE, Wang; PMID 11323433, 11779870, 11931757, 16549788, 17716973, 22398447, 26496610, 32808929, 33298899, 15232106, 20850016, 16189514]; ORC3 [HINT, HPRD, IntAct, Lit-BM-17, SPIKE, Wang; PMID 16549788, 17716973, 22398447, 15232106, 26496610, 17145710]; ORC4 [HINT, SPIKE, Wang; PMID 16549788, 17716973, 26496610, 28112645, 32808929, 33298899, 16189514]; ORC5 [HINT, HPRD, IntAct, Lit-BM-17, SPIKE, Wang; PMID 16549788, 17716973, 22398447, 26496610, 28112645, 32808929, 33298899, 15232106, 17145710]; SKP2 [HPRD, SPIKE; PMID 11931757, 16189514]; TERF2 [HINT, SPIKE; PMID 16799465, 18761675]

Intercellular roles and location: intracellular